Nicotine addiction - Homo sapiens (human)
KEGG pathway hsa05033
Organism: Homo sapiens (human) (Eukaryotes > Animals > Mammals > Primates)
Class: Human Diseases > Substance dependence

Nicotine is one of the main psychoactive ingredients in tobacco that contributes to the harmful tobacco smoking habit. A common feature of addictive drugs, including nicotine, is that they increase dopamine (DA) release in the nucleus accumbens (NAc). The principal dopaminergic projections to NAc arise from neurons in the ventral tegmental area (VTA). In the VTA, alpha6- and alpha4beta2-containing nAChRs (alpha6*-AChRs and alpha4beta2*-AChRs, respectively) are located on GABAergic terminals and provide inhibitory inputs onto DAergic neuons, while alpha7*-nAChRs are located on glutamatergic terminals and activation of these receptors enhances glutamate release and increases excitability of DAergic neurons. Nicotine acts as an agonist to activate and desensitize these nicotinic acetylcholine receptors (nAChRs). After a short exposure to nicotine, alpha6*- and alpha4beta2*- nAChRs on GABAergic afferents are desensitized, decreasing GABA release and decreasing local inhibition of DA neurons. But the alpha7*-nAChRs on glutamatergic afferents remain active and enhance glutamate excitation of the DA neurons, leading to increased DA release in the NAc -and so facilitate the reinforcing effects of nicotine.

[Interactions and regulation]
Acetylcholine activates CHRNA6.
Nicotine binds CHRNA6.
4-Aminobutanoate activates GABRR3 group (GABRR3, GABRA1, GABRA2, GABRA3, GABRA4, GABRA5, GABRA6, GABRB1, GABRB2, GABRB3, GABRD, GABRE, GABRG1, GABRG2, GABRG3, GABRP, GABRR1, GABRR2, GABRQ).
Acetylcholine activates CHRNA4/CHRNB2.
Nicotine binds CHRNA4/CHRNB2.
Acetylcholine activates CHRNA7.
Nicotine activates CHRNA7.
L-Glutamate activates GRIN3A group (GRIN3A, GRIN3B, GRIN1, GRIN2A, GRIN2B, GRIN2C, GRIN2D) and GRIA1 group (GRIA1, GRIA2, GRIA3, GRIA4).

[Genes]
CHRNA4 (1137): cholinergic receptor nicotinic alpha 4 subunit [K04806]
CHRNA7 (1139): cholinergic receptor nicotinic alpha 7 subunit [K04809]
CHRNB2 (1141): cholinergic receptor nicotinic beta 2 subunit [K04813]
GRIN3A (116443): glutamate ionotropic receptor NMDA type subunit 3A [K05213]
GRIN3B (116444): glutamate ionotropic receptor NMDA type subunit 3B [K05214]
SLC32A1 (140679): solute carrier family 32 member 1 [K15015]
GABRR3 (200959): gamma-aminobutyric acid type A receptor subunit rho3 [K05190]
SLC17A8 (246213): solute carrier family 17 member 8 [K12302]
GABRA1 (2554): gamma-aminobutyric acid type A receptor subunit alpha1 [K05175]
GABRA2 (2555): gamma-aminobutyric acid type A receptor subunit alpha2 [K05175]
GABRA3 (2556): gamma-aminobutyric acid type A receptor subunit alpha3 [K05175]
GABRA4 (2557): gamma-aminobutyric acid type A receptor subunit alpha4 [K05175]
GABRA5 (2558): gamma-aminobutyric acid type A receptor subunit alpha5 [K05175]
GABRA6 (2559): gamma-aminobutyric acid type A receptor subunit alpha6 [K05175]
GABRB1 (2560): gamma-aminobutyric acid type A receptor subunit beta1 [K05181]
GABRB2 (2561): gamma-aminobutyric acid type A receptor subunit beta2 [K05181]
GABRB3 (2562): gamma-aminobutyric acid type A receptor subunit beta3 [K05181]
GABRD (2563): gamma-aminobutyric acid type A receptor subunit delta [K05184]
GABRE (2564): gamma-aminobutyric acid type A receptor subunit epsilon [K05185]
GABRG1 (2565): gamma-aminobutyric acid type A receptor subunit gamma1 [K05186]
GABRG2 (2566): gamma-aminobutyric acid type A receptor subunit gamma2 [K05186]
GABRG3 (2567): gamma-aminobutyric acid type A receptor subunit gamma3 [K05186]
GABRP (2568): gamma-aminobutyric acid type A receptor subunit pi [K05189]
GABRR1 (2569): gamma-aminobutyric acid type A receptor subunit rho1 [K05190]
GABRR2 (2570): gamma-aminobutyric acid type A receptor subunit rho2 [K05190]
GRIA1 (2890): glutamate ionotropic receptor AMPA type subunit 1 [K05197]
GRIA2 (2891): glutamate ionotropic receptor AMPA type subunit 2 [K05198]
GRIA3 (2892): glutamate ionotropic receptor AMPA type subunit 3 [K05199]
GRIA4 (2893): glutamate ionotropic receptor AMPA type subunit 4 [K05200]
GRIN1 (2902): glutamate ionotropic receptor NMDA type subunit 1 [K05208]
GRIN2A (2903): glutamate ionotropic receptor NMDA type subunit 2A [K05209]
GRIN2B (2904): glutamate ionotropic receptor NMDA type subunit 2B [K05210]
GRIN2C (2905): glutamate ionotropic receptor NMDA type subunit 2C [K05211]
GRIN2D (2906): glutamate ionotropic receptor NMDA type subunit 2D [K05212]
GABRQ (55879): gamma-aminobutyric acid type A receptor subunit theta [K05192]
SLC17A7 (57030): solute carrier family 17 member 7 [K12302]
SLC17A6 (57084): solute carrier family 17 member 6 [K12302]
CACNA1A (773): calcium voltage-gated channel subunit alpha1 A [K04344]
CACNA1B (774): calcium voltage-gated channel subunit alpha1 B [K04849]
CHRNA6 (8973): cholinergic receptor nicotinic alpha 6 subunit [K04808]
CHRFAM7A (89832): CHRNA7 (exons 5-10) and FAM7A (exons A-E) fusion [K04809]

[Compounds on the reference map, across all species]
L-Glutamate; Calcium cation; 4-Aminobutanoate; Cl-; Nicotine; Sodium cation; Acetylcholine

[Drugs]
Nicotine (USP); Nicotine bitartrate (USAN); Nicotine polacrilex (USP); Bradanicline (USAN/INN); Bradanicline hydrochloride (USAN)

[Related pathways]
Glutamatergic synapse; GABAergic synapse; Dopaminergic synapse

[References]
Mansvelder HD and McGehee DS. Cellular and synaptic mechanisms of nicotine addiction. J Neurobiol 53:606-17 (2002) doi:10.1002/neu.10148
Wonnacott S et al. Nicotine: from molecular mechanisms to behaviour. Curr Opin Pharmacol 5:53-9 (2005) doi:10.1016/j.coph.2004.12.002
Mao D and McGehee DS. Nicotine and behavioral sensitization. J Mol Neurosci 40:154-63 (2010) doi:10.1007/s12031-009-9230-7
Barik J and Wonnacott S. Molecular and cellular mechanisms of action of nicotine in the CNS. Handb Exp Pharmacol 173-207 (2009) doi:10.1007/978-3-540-69248-5_7
Yang KC et al. Mysterious alpha6-containing nAChRs: function, pharmacology, and pathophysiology. Acta Pharmacol Sin 30:740-51 (2009) doi:10.1038/aps.2009.63
Pidoplichko VI et al. Nicotinic cholinergic synaptic mechanisms in the ventral tegmental area contribute to nicotine addiction. Learn Mem 11:60-9 (2004) doi:10.1101/lm.70004
Wooltorton JR et al. Differential desensitization and distribution of nicotinic acetylcholine receptor subtypes in midbrain dopamine areas. J Neurosci 23:3176-85 (2003) doi:10.1523/JNEUROSCI.23-08-03176.2003
Xi ZX et al. Mechanism-based medication development for the treatment of nicotine dependence. Acta Pharmacol Sin 30:723-39 (2009) doi:10.1038/aps.2009.46
Laviolette SR and van der Kooy D. The neurobiology of nicotine addiction: bridging the gap from molecules to behaviour. Nat Rev Neurosci 5:55-65 (2004) doi:10.1038/nrn1298
Changeux JP. Nicotine addiction and nicotinic receptors: lessons from genetically modified mice. Nat Rev Neurosci 11:389-401 (2010) doi:10.1038/nrn2849
Dani JA and Bertrand D. Nicotinic acetylcholine receptors and nicotinic cholinergic mechanisms of the central nervous system. Annu Rev Pharmacol Toxicol 47:699-729 (2007) doi:10.1146/annurev.pharmtox.47.120505.105214
Mansvelder HD et al. Synaptic mechanisms underlie nicotine-induced excitability of brain reward areas. Neuron 33:905-19 (2002) doi:10.1016/S0896-6273(02)00625-6
O'Dell LE. A psychobiological framework of the substrates that mediate nicotine use during adolescence. Neuropharmacology 56 Suppl 1:263-78 (2009) doi:10.1016/j.neuropharm.2008.07.039
Ortells MO and Arias HR. Neuronal networks of nicotine addiction. Int J Biochem Cell Biol 42:1931-5 (2010) doi:10.1016/j.biocel.2010.08.019
Dani JA and Harris RA. Nicotine addiction and comorbidity with alcohol abuse and mental illness. Nat Neurosci 8:1465-70 (2005) doi:10.1038/nn1580
Markou A. Review. Neurobiology of nicotine dependence. Philos Trans R Soc Lond B Biol Sci 363:3159-68 (2008) doi:10.1098/rstb.2008.0095
Dajas-Bailador F and Wonnacott S. Nicotinic acetylcholine receptors and the regulation of neuronal signalling. Trends Pharmacol Sci 25:317-24 (2004) doi:10.1016/j.tips.2004.04.006
